Pathway figure: Cyclosporine A Delivery Platform for Veterinary Ophthalmology—A New Concept for Advanced Ophthalmology
Paper: Cyclosporine A Delivery Platform for Veterinary Ophthalmology—A New Concept for Advanced Ophthalmology. Martyna Padjasek, et al. Biomolecules. 2022 Oct;12(10):1525. PMC9599649, F2
Automatic matches of the figure's words to Homo sapiens gene names (unchecked): CD28, DBI, VAV2, CDC42, RAC1

Caption: The mechanism of CsA action on the calcineurin/NAFT pathway and JNK and p38 signaling pathways in T cells. CsA, cyclosporine-A; T cell receptor, TCR; Guanine nucleotide exchange factor, GEF; Vav Guanine Nucleotide Exchange Factor 1, 2, Vav1, Vav2; diffuse B-cell lymphoma, Dbl; Hematopoietic progenitor kinase, HPK1; Mitogen-Activated Protein kinase kinase kinase, MAPKK-K also known as MEKK1/MLK3/TAK1; Mitogen-Activated Protein kinase kinase, MAPKK also known as MEKK6/MEKK7; The c-Jun N-terminal kinase pathway, JNK; Activator protein 1, AP-1; Cell Division Cycle 42, Cdc42; Ras-related C3 botulinum toxin substrate 1, Rac1; Nuclear factor of activated T-cells, NFAT.
